Reaction: 8 NADH + 9 acetyl-CoA + 5 FADH2 + 18 H(+) = (9Z,12Z,15Z)-octadecatrienoyl-CoA + 5 FAD + 8 CoA + 8 NAD(+) + 8 H2O
Mass and charge balanced.
Compounds:
- NADH (MNXM10; chebi:57945), C21H27N7O14P2, charge -2, SMILES NC(=O)C1=CN([C@@H]2O[C@H](COP(=O)([O-])OP(=O)([O-])OC[C@H]3O[C@@H](N4C=NC5=C4N=CN=C5N)[C@H](O)[C@@H]3O)[C@@H](O)[C@H]2O)C=CC1
- acetyl-CoA (MNXM1104266; chebi:57288), C23H34N7O17P3S, charge -4, SMILES CC(=O)SCCNC(=O)CCNC(=O)[C@H](O)C(C)(C)COP(=O)([O-])OP(=O)([O-])OC[C@H]1O[C@@H](N2C=NC3=C2N=CN=C3N)[C@H](O)[C@@H]1OP(=O)([O-])[O-]
- FADH2 (MNXM1105762; chebi:58307), C27H33N9O15P2, charge -2, SMILES CC1=CC2=C(C=C1C)N(C[C@H](O)[C@H](O)[C@H](O)COP(=O)([O-])OP(=O)([O-])OC[C@H]1O[C@@H](N3C=NC4=C3N=CN=C4N)[C@H](O)[C@@H]1O)C1=C(N2)C(=O)NC(=O)N1
- H(+) (MNXM1; mnx:PROTON), H, charge 1, SMILES [H+]
- (9Z,12Z,15Z)-octadecatrienoyl-CoA (MNXM1104785; chebi:74034), C39H60N7O17P3S, charge -4, SMILES CC/C=C\C/C=C\C/C=C\CCCCCCCC(=O)SCCNC(=O)CCNC(=O)[C@H](O)C(C)(C)COP(=O)([O-])OP(=O)([O-])OC[C@H]1O[C@@H](N2C=NC3=C2N=CN=C3N)[C@H](O)[C@@H]1OP(=O)([O-])[O-]
- FAD (MNXM1364149; chebi:57692), C27H33N9O15P2, charge 0, SMILES CC1=CC2=C(C=C1C)N(C[C@H](O)[C@H](O)[C@H](O)COP(=O)(O)OP(=O)(O)OC[C@H]1O[C@@H](N3C=NC4=C3N=CN=C4N)[C@H](O)[C@@H]1O)C1=NC(=O)NC(=O)C1=N2
- CoA (MNXM727276; chebi:57287), C21H32N7O16P3S, charge -4, SMILES CC(C)(COP(=O)([O-])OP(=O)([O-])OC[C@H]1O[C@@H](N2C=NC3=C2N=CN=C3N)[C@H](O)[C@@H]1OP(=O)([O-])[O-])[C@@H](O)C(=O)NCCC(=O)NCCS
- NAD(+) (MNXM8; chebi:57540), C21H26N7O14P2, charge -1, SMILES NC(=O)C1=CC=C[N+]([C@@H]2O[C@H](COP(=O)([O-])OP(=O)([O-])OC[C@H]3O[C@@H](N4C=NC5=C4N=CN=C5N)[C@H](O)[C@@H]3O)[C@@H](O)[C@H]2O)=C1
- H2O (WATER; mnx:WATER), H2O, charge 0, SMILES [H]O[H]

The same reaction in each source database:
- BiGG: 9 Acetyl-CoA + 5 Flavin adenine dinucleotide reduced + 8 H+ + 8 Nicotinamide adenine dinucleotide - reduced = 8 Coenzyme A + 5 Flavin adenine dinucleotide oxidized + 8 H2O H2O + 8 Nicotinamide adenine dinucleotide + Alpha-Linolenoyl-CoA
- VMH: 8 Water + 8 Nicotinamide adenine dinucleotide + 8 Coenzyme A + 5 Flavin adenine dinucleotide oxidized + alpha-Linolenoyl-CoA => 8 h + 8 Nicotinamide adenine dinucleotide - reduced + 9 Acetyl-CoA + 5 Flavin adenine dinucleotide reduced

Names: Enoyl Coenzyme A Hydratase

Source identifiers: BiGG HMR_3426, VMH HMR_3426
MetaNetX MNXR158698
